Organism: Cyanobacteria
Source: RegPrecise 3
Regulator type: Transcription factor
Regulation mode: activator (repressor)
Genomes: Synechococcus elongatus PCC 7942 (10 genes); Synechocystis sp. PCC 6803 (9 genes); Synechococcus sp. PCC 7002 (6 genes); Cyanothece sp. PCC 8801 (9 genes); Cyanothece sp. ATCC 51142 (7 genes); Nostoc sp. PCC 7120 (13 genes); Thermosynechococcus elongatus BP-1 (10 genes); Trichodesmium erythraeum IMS101 (6 genes); Gloeobacter violaceus PCC 7421 (2 genes); Synechococcus sp. JA-3-3Ab (7 genes); Cyanothece sp. PCC 7425 (7 genes); Microcystis aeruginosa NIES-843 (7 genes)
Most common sites: ATGCAGTTTATTCAA, ATGCAATTTATTCAA, TTGCAGAACATGCAT, ATGCATGTTCTGCAA, ATGCAATTCATTCAA, ATGCAGTAATCGCAT

Regulated gene orthologs, most conserved first:
- psbJ (photosystem II protein J): 12 of 12 genomes (Synpcc7942_1174, smr0008, SYNPCC7002_A0233, PCC8801_4144, cce_1303, asr3848, null, Tery_3507, gvip112, CYA_2427, Cyan7425_2230, MAE_33000)
- nirA (ferredoxin--nitrite reductase): 11 of 12 genomes (Synpcc7942_1240, slr0898, SYNPCC7002_A1827, PCC8801_2468, cce_1223, alr0607, tlr1349, Tery_1068, CYA_0612, Cyan7425_4573, MAE_18410)
- psbL (photosystem II protein L): 10 of 12 genomes (Synpcc7942_1175, smr0007, SYNPCC7002_A0232, PCC8801_4145, cce_1304, asr3847, null, Tery_3506, gvip111, CYA_2428)
- nrtA (nitrate/nitrite ABC transport system, substrate-binding protein): 8 of 12 genomes (Synpcc7942_1239, sll1450, PCC8801_4396, alr0608, tlr1350, CYA_0613, Cyan7425_4572, MAE_14800)
- nrtB (nitrate/nitrite ABC transport system, permease protein): 8 of 12 genomes (Synpcc7942_1238, sll1451, PCC8801_4395, alr0609, tlr1351, CYA_0614, Cyan7425_4571, MAE_14790)
- nrtC (nitrate/nitrite ABC transport system, ATP-binding protein): 8 of 12 genomes (Synpcc7942_1237, sll1452, PCC8801_4394, alr0610, tlr1352, CYA_0615, Cyan7425_4570, MAE_14780)
- nrtD (nitrate/nitrite ABC transport system, ATP-binding protein): 8 of 12 genomes (Synpcc7942_1236, sll1453, PCC8801_4393, alr0611, tlr1354, CYA_0616, Cyan7425_4569, MAE_14770)
- ntcB (nitrogen assimilation transcriptional activator NtcB): 7 of 12 genomes (Synpcc7942_1242, slr0395, SYNPCC7002_A1632, cce_0198, all0602, null, Tery_4333)
- narB (nitrate reductase): 6 of 12 genomes (Synpcc7942_1235, sll1454, alr0612, tlr1355, Tery_1070, MAE_53960)
- psbM (photosystem II reaction centre M protein): 5 of 12 genomes (SYNPCC7002_A2151, PCC8801_2861, cce_0893, asl0883, Cyan7425_0859)
- nrtP (nitrate/nitrite transporter): 3 of 12 genomes (PCC8801_2467, cce_1222, Tery_1069)
- yrdC (putative YrdC-like RNA-binding protein): 2 of 12 genomes (SYNPCC7002_A1732, cce_1062)

Regulog: NtcB - Cyanobacteria
Biological process: Nitrogen assimilation
Effector: Nitrite
Regulator family: LysR
